RBMXL1 (RNA binding motif protein, X-linked-like 1)
Signalling relations curated in SPIKE. Organism: Homo sapiens.

- Upstream: MIR421 inhibits (-) RBMXL1. Western blot [Jiang 2010, PMID 19802518]